Protein: SLA (Src like adaptor)
Species: Homo sapiens
Database: PhosphoSitePlus regulatory sites
Protein type: Adaptor/scaffold
UniProt: Q13239

Modified sites with a known effect (3):
- Y120 phosphorylation: SETKKGFySLSVRHR | domain SH2 | function: activity, inhibited | note: oncogenic c-Kit bypasses the normal cellular negative feedback control | PMID 24284075
- Y258 phosphorylation: KKSISLMyGGSKRKS | function: activity, inhibited | note: oncogenic c-Kit bypasses the normal cellular negative feedback control | PMID 24284075
- Y273 phosphorylation: SFFSSPPyFED____ | function: activity, inhibited | note: oncogenic c-Kit bypasses the normal cellular negative feedback control | PMID 24284075
